Fatty acid biosynthesis in Escherichia coli (strain UTI89 / UPEC)

Class: Lipid metabolism

Member: Acyl carrier protein, gene acpP (UTI89_C1220), UniProt Q1RD62
  Location: Cytoplasm
  Function: Carrier of the growing fatty acid chain in fatty acid biosynthesis.
  Evidence for the pathway: by sequence model
Member: 3-hydroxydecanoyl-[acyl-carrier-protein] dehydratase, gene fabA (UTI89_C1019), UniProt Q1RDR0, EC 4.2.1.59, 5.3.3.14
  a (3R)-hydroxyacyl-[ACP] = a (2E)-enoyl-[ACP] + H2O [RHEA:13097]
  (3R)-hydroxydecanoyl-[ACP] = (2E)-decenoyl-[ACP] + H2O [RHEA:41860]
  (2E)-decenoyl-[ACP] = (3Z)-decenoyl-[ACP] [RHEA:23568]
  Location: Cytoplasm
  Evidence for the pathway: by sequence model
Member: Beta-ketoacyl-[acyl-carrier-protein] synthase III, gene fabH (UTI89_C1216), UniProt Q1RD66, EC 2.3.1.180
  malonyl-[ACP] + acetyl-CoA + H(+) = 3-oxobutanoyl-[ACP] + CO2 + CoA [RHEA:12080]
  Location: Cytoplasm
  Function: Catalyzes the condensation reaction of fatty acid synthesis by the addition to an acyl acceptor of two carbons from malonyl-ACP. Catalyzes the first condensation reaction which initiates fatty acid synthesis and may therefore play a role in governing the total rate of fatty acid production. Possesses both acetoacetyl-ACP synthase and acetyl transacylase activities. Its substrate specificity determines the biosynthesis of branched-chain and/or straight-chain of fatty acids.
  Evidence for the pathway: by sequence model
